Measured equilibrium constants and enthalpies of enzyme-catalysed reactions
ATP(aq) + D-fructose(aq) = ADP(aq) + D-fructose 6-phosphate(aq)
  Goldberg R.N.; Biophys. Chem.; 3 192 (1975). Method: calorimetry. Buffer: Tris (0.18 mol kg-1) + HCl.
  - ΔH -63.0 kJ/mol, T 298.19 K, pH 8.61
  - ΔH -61.9 kJ/mol, T 298.19 K, pH 8.63
  - ΔH -63.0 kJ/mol, T 301.66 K, pH 8.63
  - ΔH -63.1 kJ/mol, T 305.11 K, pH 8.61
ATP(aq) + D-glucose(aq) = ADP(aq) + D-glucose 6-phosphate(aq)
  Goldberg R.N.; Biophys. Chem.; 3 192 (1975). Method: calorimetry. Buffer: Tris + HCl.
  - ΔH -52.0 kJ/mol, T 298.19 K, pH 6.69
  - ΔH -44.0 kJ/mol, T 298.19 K, pH 6.71
  - ΔH -41.8 kJ/mol, T 298.19 K, pH 6.75
  - ΔH -57.7 kJ/mol, T 298.19 K, pH 7.06
  - ΔH -62.9 kJ/mol, T 298.19 K, pH 7.25
  - ΔH -67.8 kJ/mol, T 298.19 K, pH 7.45
  - ΔH -67.7 kJ/mol, T 298.19 K, pH 7.46
  - ΔH -69.8 kJ/mol, T 298.19 K, pH 7.64
  - ΔH -69.2 kJ/mol, T 298.19 K, pH 7.67
  - ΔH -69.6 kJ/mol, T 298.19 K, pH 7.84
  - ΔH -70.4 kJ/mol, T 298.19 K, pH 7.99
  - ΔH -68.9 kJ/mol, T 298.19 K, pH 8.00
  - ΔH -71.6 kJ/mol, T 298.19 K, pH 8.09
  - ΔH -71.3 kJ/mol, T 298.19 K, pH 8.20
  - ΔH -69.2 kJ/mol, T 298.19 K, pH 8.41
  - ΔH -70.2 kJ/mol, T 298.19 K, pH 8.41
  - ΔH -70.4 kJ/mol, T 298.19 K, pH 8.42
  - ΔH -71.4 kJ/mol, T 298.19 K, pH 8.44
  - ΔH -71.1 kJ/mol, T 298.19 K, pH 8.54
  - ΔH -72.7 kJ/mol, T 298.19 K, pH 8.56
  - ΔH -73.7 kJ/mol, T 298.19 K, pH 8.64
  - ΔH -68.4 kJ/mol, T 298.19 K, pH 8.65
  - ΔH -73.1 kJ/mol, T 298.19 K, pH 8.66
  - ΔH -70.8 kJ/mol, T 298.19 K, pH 8.66
  - ΔH -72.7 kJ/mol, T 298.19 K, pH 8.66
  - ΔH -71.2 kJ/mol, T 298.19 K, pH 8.66
  - ΔH -71.5 kJ/mol, T 298.19 K, pH 8.67
  - ΔH -72.5 kJ/mol, T 298.19 K, pH 8.67
  - ΔH -71.3 kJ/mol, T 298.19 K, pH 8.68
  - ΔH -70.9 kJ/mol, T 298.19 K, pH 8.68
  - ΔH -71.4 kJ/mol, T 298.19 K, pH 8.69
  - ΔH -69.8 kJ/mol, T 298.19 K, pH 8.71
  - ΔH -71.8 kJ/mol, T 298.19 K, pH 8.71
  - ΔH -71.6 kJ/mol, T 298.19 K, pH 8.72
  - ΔH -72.4 kJ/mol, T 298.19 K, pH 9.01
  - ΔH -70.4 kJ/mol, T 298.19 K, pH 9.01
  - ΔH -72.1 kJ/mol, T 301.66 K, pH 8.63
  - ΔH -71.6 kJ/mol, T 305.11 K, pH 8.65
ATP(aq) + D-glucose(aq) = ADP(aq) + D-glucose 6-phosphate(aq)
  McGlothlin C.D.; Jordan J.; Anal. Chem.; 47 786 (1975). Method: calorimetry. Buffer: Tris glycylglycine glycylglycylglycine and NN-bis(2-hydroxyethyl)-glycine.
  - ΔH -71.5 kJ/mol, T 298.15 K, pH 8.0
  - ΔH -66.1 kJ/mol, T 298.15 K, pH 8.0
  - ΔH -74.9 kJ/mol, T 298.15 K, pH 8.0
ATP(aq) + D-glucose(aq) = ADP(aq) + D-glucose 6-phosphate(aq)
  McGlothlin C.D.; Jordan J.; Anal. Chem.; 47 786 (1975). Method: calorimetry. Buffer: Tris glycylglycine glycylglycylglycine and NN-bis(2-hydroxyethyl)-glycine + NN-bis(2-hydroxyethyl)-glycine.
  - ΔH -54.0 kJ/mol, T 298.15 K, pH 8.0
ATP(aq) + D-glucose(aq) = ADP(aq) + D-glucose 6-phosphate(aq)
  Robbins E.A.; Boyer P.D.; J. Biol. Chem.; 224 121 (1957). Method: radioactivity. Buffer: phosphate.
  - K' 203, T 303.15 K, pH 6.02, pMg 1.96, rating A
  - K' 430, T 303.15 K, pH 6, pMg 2.6, rating A
  - K' 300, T 303.15 K, pH 6.01, pMg 2.31, rating A
  - K' 230, T 303.15 K, pH 5.94, pMg 2.66, rating A
  - K' 277, T 303.15 K, pH 6.12, pMg 2.69, rating A
  - K' 154, T 303.15 K, pH 6.04, pMg 0.92, rating A
  - K' 205, T 303.15 K, pH 6.03, pMg 0.75, rating A
  - K' 1310, T 303.15 K, pH 7, pMg 0.81, rating A
  - K' 139, T 303.15 K, pH 5.99, pMg 0.83, rating A
  - K' 88, T 303.15 K, pH 5.7, pMg 0.84, rating A
  - K' 245, T 303.15 K, pH 6.03, pMg 2.12, rating A
  - K' 193, T 303.15 K, pH 6, pMg 1.07, rating A
  - K' 222, T 303.15 K, pH 6, pMg 0.98, rating A
  - K' 249, T 303.15 K, pH 6.02, pMg 2.67, rating A
  - K' 286, T 303.15 K, pH 6.34, pMg 0.82, rating A
  - K' 172, T 303.15 K, pH 5.94, pMg 1, rating A
  - K' 304, T 303.15 K, pH 6, pMg 2.4, rating A
  - K' 123, T 303.15 K, pH 6.01, pMg 1.1, rating A
  - K' 618, T 303.15 K, pH 6, pMg 2.6, rating A
  - K' 186, T 303.15 K, pH 6.03, pMg 1.85, rating A
  - K' 222, T 303.15 K, pH 5.94, pMg 2.66, rating A
  - K' 294, T 303.15 K, pH 6.07, pMg 2.67, rating A
  - K' 540, T 303.15 K, pH 6.67, pMg 0.82, rating A
  - K' 214, T 303.15 K, pH 6.03, pMg 0.75, rating A
  - K' 184, T 303.15 K, pH 6.04, pMg 1.04, rating A
  - K' 356, T 303.15 K, pH 6.08, pMg 2.31, rating A
  - K' 303, T 303.15 K, pH 6.07, pMg 2.67, rating A
  - K' 260, T 303.15 K, pH 6.03, pMg 0.93, rating A
  - K' 299, T 303.15 K, pH 6.07, pMg 2.67, rating A
ATP(aq) + D-glucose(aq) = ADP(aq) + D-glucose 6-phosphate(aq)
  76GOL Method: calorimetry.
  - T 298.16 K, pH 8.85, pMg 0.2, rating A
  - T 298.16 K, pH 8.9, pMg 0.3, rating A
  - T 298.16 K, pH 8.86, pMg 0.55, rating A
  - T 298.16 K, pH 8.9, pMg 0.78, rating A
  - T 298.16 K, pH 8.9, pMg 1.71, rating A
  - T 298.16 K, pH 8.89, pMg 1.73, rating A
  - T 298.16 K, pH 8.92, pMg 1.97, rating A
  - T 298.16 K, pH 8.93, pMg 2.34, rating A
  - T 298.16 K, pH 8.98, pMg 2.89, rating A
  - T 298.16 K, pH 8.98, pMg 3.57, rating A
  - T 298.16 K, pH 8.88, pMg 1.65, rating A
  - T 298.16 K, pH 8.87, pMg 1.5, rating A
  - T 298.16 K, pH 8.92, pMg 1.17, rating A
  - T 298.16 K, pH 8.92, pMg 1.85, rating A
  - T 298.16 K, pH 8.86, pMg 1.41, rating A
  - T 298.16 K, pH 8.64, pMg 1.8, rating A
ATP(aq) + D-glucose(aq) = ADP(aq) + D-glucose 6-phosphate(aq)
  Vladimirov G.E.; Vlassova V.G.; Kolotilova A.I.; Lyzlova S.N.; Panteleyeva N.S.; Biokhimiya; 22 963 (1957). Method: radioactivity. Buffer: glycine.
  - K' 340, T 310.15 K, pH 7.25, rating C
ATP(aq) + D-mannose(aq) = ADP(aq) + D-mannose 6-phosphate(aq)
  Goldberg R.N.; Biophys. Chem.; 3 192 (1975). Method: calorimetry. Buffer: Tris (0.18 mol kg-1) + HCl.
  - ΔH -68.9 kJ/mol, T 298.19 K, pH 8.57
  - ΔH -69.7 kJ/mol, T 298.19 K, pH 8.62
  - ΔH -68.8 kJ/mol, T 301.66 K, pH 8.60
  - ΔH -69.1 kJ/mol, T 305.11 K, pH 8.63

Thermodynamics of the reactions of hexokinase (EC 2.7.1.1), NIST TECRDB.